Reaction: H2O + 2ABz-Arg-Pro-Gly-Leu-Ser-Pro-Npa-Arg <-> L-Leucine + Ser-Pro-Npa-Arg + 2ABz-Arg-Pro-Gly (SABIO-RK)
MetaNetX Reaction: MNXR172340

Mus musculus: meprin A (EC 3.4.24.18).
  2ABz-Arg-Pro-Gly-Leu-Ser-Pro-Npa-Arg + H2O => L-Leucine + Ser-Pro-Npa-Arg + 2ABz-Arg-Pro-Gly; rate law Michaelis-Menten; pH 8.7; kcat 12 s^-1, concentration(unknown compound) 1.6e-08 M, kcat/Km(2ABz-Arg-Pro-Gly-Leu-Ser-Pro-Npa-Arg) 4870 M^-1 s^-1, Km(2ABz-Arg-Pro-Gly-Leu-Ser-Pro-Npa-Arg) 0.00246 M
Also curated for: Mus musculus EC 3.4.24.18 meprin A (PMID 1883833).